One subsystem of Haecon_GEMv05, a genome-scale metabolic model of Haemonchus contortus: 57 reactions and 1 gene.

1. Acetyl-CoA:carnitine O-acetyltransferase, EC 2.3.1.21
   CoA + O-acetylcarnitine <-> acetyl-CoA + L-carnitine  (cytosol)
   Genes: V3C99_010763
   Evidence: PMID 14598172, 2351134, 6361812, 8132483

2. MAR00159, EC 2.3.1.21
   butyryl-CoA + L-carnitine <-> CoA + O-butanoylcarnitine  (cytosol)
   Genes: V3C99_010763
   Evidence: PMID 12133002, 4475632, 5810070

3. MAR02594, EC 2.3.1.21
   CoA + O-propanoylcarnitine <-> L-carnitine + propanoyl-CoA  (cytosol)
   Genes: V3C99_010763
   Evidence: PMID 12133002, 4475632, 5810070

4. palmitoyl-CoA:L-carnitine O-palmitoyltransferase, EC 2.3.1.21
   CoA + malonyl-carnitine <-> L-carnitine + malonyl-CoA  (cytosol)
   Genes: V3C99_010763
   Evidence: PMID 1735445, 1988962, 2355017, 6361812, 7892212

5. MAR02602, EC 2.3.1.21
   CoA + dodecanoylcarnitine <-> lauroyl-CoA + L-carnitine  (cytosol)
   Genes: V3C99_010763
   Evidence: PMID 12828998, 9498103, 3955080

6. MAR02605, EC 2.3.1.21
   CoA + tridecanoylcarnitine <-> L-carnitine + tridecanoyl-CoA  (cytosol)
   Genes: V3C99_010763

7. MAR02608, EC 2.3.1.21
   CoA + tetradecanoylcarnitine <-> L-carnitine + myristoyl-CoA  (cytosol)
   Genes: V3C99_010763

8. MAR02611, EC 2.3.1.21
   (9E)-tetradecenoyl-CoA + L-carnitine <-> CoA + tetradecenoylcarnitine(5)  (cytosol)
   Genes: V3C99_010763

9. MAR02614, EC 2.3.1.21
   (7Z)-tetradecenoyl-CoA + L-carnitine <-> CoA + tetradecenoylcarnitine(7)  (cytosol)
   Genes: V3C99_010763

10. MAR02620, EC 2.3.1.21
   5-tetradecenoyl-CoA + L-carnitine <-> CoA + tetradecenoylcarnitine(9)  (cytosol)
   Genes: V3C99_010763

11. MAR02623, EC 2.3.1.21
   CoA + pentadecanoylcarnitine <-> L-carnitine + pentadecanoyl-CoA  (cytosol)
   Genes: V3C99_010763

12. palmitoyl-CoA:L-carnitine O-palmitoyltransferase, EC 2.3.1.21
   CoA + L-palmitoylcarnitine <-> L-carnitine + palmitoyl-CoA  (cytosol)
   Genes: V3C99_010763
   Evidence: PMID 1735445, 1988962, 2355017, 6361812, 7892212, 14517221, 9691089, 11790793, 14711372, 11356169, 9344464

13. MAR02633, EC 2.3.1.21
   7-hexadecenoyl-CoA + L-carnitine <-> CoA + hexadecenoylcarnitine(9)  (cytosol)
   Genes: V3C99_010763

14. palmitoyl-CoA:L-carnitine O-palmitoyltransferase, EC 2.3.1.21
   CoA + palmitoleoyl-carnitine <-> L-carnitine + palmitoleoyl-CoA  (cytosol)
   Genes: V3C99_010763
   Evidence: PMID 1735445, 1988962, 2355017, 6361812, 7892212

15. MAR02642, EC 2.3.1.21
   CoA + heptadecanoylcarnitine <-> heptadecanoyl-CoA + L-carnitine  (cytosol)
   Genes: V3C99_010763

16. MAR02648, EC 2.3.1.21
   (10Z)-heptadecenoyl-CoA + L-carnitine <-> CoA + heptadecenoylcarnitine(7)  (cytosol)
   Genes: V3C99_010763

17. MAR02651, EC 2.3.1.21
   9-heptadecenoyl-CoA + L-carnitine <-> CoA + heptadecenoylcarnitine(8)  (cytosol)
   Genes: V3C99_010763

18. MAR02654, EC 2.3.1.21
   CoA + stearoylcarnitine <-> L-carnitine + stearoyl-CoA  (cytosol)
   Genes: V3C99_010763

19. MAR02657, EC 2.3.1.21
   (13Z)-octadecenoyl-CoA + L-carnitine <-> CoA + octadecenoylcarnitine(5)  (cytosol)
   Genes: V3C99_010763

20. MAR02660, EC 2.3.1.21
   CoA + octadecenoylcarnitine(7) <-> cis-vaccenoyl-CoA + L-carnitine  (cytosol)
   Genes: V3C99_010763

21. MAR02663, EC 2.3.1.21
   CoA + L-oleoylcarnitine <-> L-carnitine + oleoyl-CoA  (cytosol)
   Genes: V3C99_010763
   Evidence: PMID 1735445, 1988962, 2355017, 6361812, 7892212

22. MAR02666, EC 2.3.1.21
   (9E)-octadecenoyl-CoA + L-carnitine <-> (9E)-octadecenoylcarnitine + CoA  (cytosol)
   Genes: V3C99_010763

23. MAR02669, EC 2.3.1.21
   (7Z)-octadecenoyl-CoA + L-carnitine <-> CoA + octadecenoylcarnitine(11)  (cytosol)
   Genes: V3C99_010763

24. MAR02672, EC 2.3.1.21
   (6Z,9Z)-octadecadienoyl-CoA + L-carnitine <-> (6Z,9Z)-octadecadienoylcarnitine + CoA  (cytosol)
   Genes: V3C99_010763

25. MAR02675, EC 2.3.1.21
   CoA + nonadecanoylcarnitine <-> L-carnitine + nonadecanoyl-CoA  (cytosol)
   Genes: V3C99_010763

26. MAR02678, EC 2.3.1.21
   CoA + eicosanoylcarnitine <-> eicosanoyl-CoA + L-carnitine  (cytosol)
   Genes: V3C99_010763

27. MAR02681, EC 2.3.1.21
   (13Z)-eicosenoyl-CoA + L-carnitine <-> CoA + eicosenoylcarnitine(7)  (cytosol)
   Genes: V3C99_010763

28. MAR02684, EC 2.3.1.21
   (11Z)-eicosenoyl-CoA + L-carnitine <-> CoA + eicosenoylcarnitine(9)  (cytosol)
   Genes: V3C99_010763

29. MAR02687, EC 2.3.1.21
   9-eicosenoyl-CoA + L-carnitine <-> CoA + eicosenoylcarnitine(11)  (cytosol)
   Genes: V3C99_010763

30. MAR02690, EC 2.3.1.21
   (8Z,11Z)-eicosadienoyl-CoA + L-carnitine <-> (8Z,11Z)-eicosadienoylcarnitine + CoA  (cytosol)
   Genes: V3C99_010763

31. MAR02693, EC 2.3.1.21
   (5Z,8Z,11Z)-eicosatrienoyl-CoA + L-carnitine <-> (5Z,8Z,11Z)-eicosatrienoylcarnitine + CoA  (cytosol)
   Genes: V3C99_010763

32. MAR02699, EC 2.3.1.21
   CoA + heneicosanoylcarnitine <-> heneicosanoyl-CoA + L-carnitine  (cytosol)
   Genes: V3C99_010763

33. MAR02702, EC 2.3.1.21
   CoA + docosanoylcarnitine <-> docosanoyl-CoA + L-carnitine  (cytosol)
   Genes: V3C99_010763

34. MAR02705, EC 2.3.1.21
   (13Z)-docosenoyl-CoA + L-carnitine <-> CoA + docosenoylcarnitine  (cytosol)
   Genes: V3C99_010763

35. MAR02708, EC 2.3.1.21
   (11Z)-docosenoyl-CoA + L-carnitine <-> CoA + docosenoylcarnitine(11)  (cytosol)
   Genes: V3C99_010763

36. MAR02711, EC 2.3.1.21
   CoA + octadecatrienoylcarnitine <-> L-carnitine + linolenoyl-CoA  (cytosol)
   Genes: V3C99_010763

37. MAR02714, EC 2.3.1.21
   (6Z,9Z,12Z,15Z)-octadecatetraenoyl-CoA + L-carnitine <-> (6Z,9Z,12Z,15Z)-octadecatetraenoylcarnitine + CoA  (cytosol)
   Genes: V3C99_010763

38. MAR02717, EC 2.3.1.21
   (8Z,11Z,14Z,17Z)-eicosatetraenoyl-CoA + L-carnitine <-> (8Z,11Z,14Z,17Z)-eicosatetraenoylcarnitine + CoA  (cytosol)
   Genes: V3C99_010763

39. MAR02720, EC 2.3.1.21
   (5Z,8Z,11Z,14Z,17Z)-eicosapentaenoyl-CoA + L-carnitine <-> (5Z,8Z,11Z,14Z,17Z)-eicosapentaenoylcarnitine + CoA  (cytosol)
   Genes: V3C99_010763

40. MAR02726, EC 2.3.1.21
   (7Z,10Z,13Z,16Z,19Z)-docosapentaenoyl-CoA + L-carnitine <-> (7Z,10Z,13Z,16Z,19Z)-docosapentaenoylcarnitine + CoA  (cytosol)
   Genes: V3C99_010763

41. MAR02730, EC 2.3.1.21
   (4Z,7Z,10Z,13Z,16Z,19Z)-docosahexaenoyl-CoA + L-carnitine <-> CoA + docosahexaenoylcarnitine  (cytosol)
   Genes: V3C99_010763

42. MAR02733, EC 2.3.1.21
   (11Z,14Z,17Z)-eicosatrienoyl-CoA + L-carnitine <-> (11Z,14Z,17Z)-eicosatrienoylcarnitine + CoA  (cytosol)
   Genes: V3C99_010763

43. MAR02736, EC 2.3.1.21
   13,16,19-docosatrienoyl-CoA + L-carnitine <-> 13,16,19-docosatrienoylcarnitine + CoA  (cytosol)
   Genes: V3C99_010763

44. MAR02739, EC 2.3.1.21
   10,13,16,19-docosatetraenoyl-CoA + L-carnitine <-> 10,13,16,19-docosatetraenoylcarnitine + CoA  (cytosol)
   Genes: V3C99_010763

45. palmitoyl-CoA:L-carnitine O-palmitoyltransferase, EC 2.3.1.21
   CoA + linoleic-carnitine <-> L-carnitine + linoleoyl-CoA  (cytosol)
   Genes: V3C99_010763
   Evidence: PMID 1735445, 1988962, 2355017, 6361812, 7892212

46. MAR02746, EC 2.3.1.21
   CoA + gamma-linolenoylcarnitine <-> gamma-linolenoyl-CoA + L-carnitine  (cytosol)
   Genes: V3C99_010763

47. MAR02752, EC 2.3.1.21
   CoA + eicosatrienoylcarnitine <-> dihomo-gamma-linolenoyl-CoA + L-carnitine  (cytosol)
   Genes: V3C99_010763

48. palmitoyl-CoA:L-carnitine O-palmitoyltransferase, EC 2.3.1.21
   arachidonyl-carnitine + CoA <-> arachidonyl-CoA + L-carnitine  (cytosol)
   Genes: V3C99_010763
   Evidence: PMID 1735445, 1988962, 2355017, 6361812, 7892212

49. MAR02759, EC 2.3.1.21
   (7Z,10Z,13Z,16Z)-docosatetraenoyl-CoA + L-carnitine <-> CoA + ocosatetraenoylcarnitine  (cytosol)
   Genes: V3C99_010763

50. MAR02762, EC 2.3.1.21
   (4Z,7Z,10Z,13Z,16Z)-docosapentaenoyl-CoA + L-carnitine <-> (4Z,7Z,10Z,13Z,16Z)-docosapentaenoylcarnitine + CoA  (cytosol)
   Genes: V3C99_010763

51. MAR02768, EC 2.3.1.21
   (11Z,14Z)-eicosadienoyl-CoA + L-carnitine <-> CoA + eicosadienoylcarnitine  (cytosol)
   Genes: V3C99_010763

52. MAR02771, EC 2.3.1.21
   (13Z,16Z)-docosadienoyl-CoA + L-carnitine <-> (13Z,16Z)-docosadienoylcarnitine + CoA + H+  (cytosol)
   Genes: V3C99_010763

53. MAR02774, EC 2.3.1.21
   10,13,16-docosatrienoyl-CoA + L-carnitine <-> 10,13,16-docosatrienoylcarnitine + CoA  (cytosol)
   Genes: V3C99_010763

54. MAR02877, EC 2.3.1.21
   12,15,18,21-tetracosatetraenoyl-CoA + L-carnitine <-> 12,15,18,21-tetracosatetraenoylcarnitine + CoA  (cytosol)
   Genes: V3C99_010763

55. Octanoyl-CoA:L-carnitine O-octanoyltransferase, EC 2.3.1.21
   CoA + L-octanoylcarnitine <-> L-carnitine + octanoyl-CoA  (cytosol)
   Genes: V3C99_010763
   Evidence: PMID 1735445, 1988962, 2355017, 6361812, 7892212

56. MAR03521
   4(R),8-dimethyl-nonanoyl-CoA + L-carnitine <-> 4,8-dimethylnonanoylcarnitine + CoA  (cytosol)

57. MAR08419
   2(S),6-dimethyl-heptanoyl-CoA + L-carnitine <-> 2,6-dimethylheptanoyl-carnitine + CoA  (cytosol)

Subsystem: Carnitine shuttle (cytosolic)